# voltage-dependent calcium channel gamma-3
KEGG ortholog K04868
Symbol: CACNG3

Pathways
* MAPK signaling pathway (map04010)
* Cardiac muscle contraction (map04260)
* Adrenergic signaling in cardiomyocytes (map04261)
* Oxytocin signaling pathway (map04921)
* Hypertrophic cardiomyopathy (map05410)
* Arrhythmogenic right ventricular cardiomyopathy (map05412)
* Dilated cardiomyopathy (map05414)

Functional classification
* KEGG Orthology (KO) > Brite Hierarchies > Protein families: signaling and cellular processes > Ion channels
* Ion channels > Voltage-gated cation channels > Calcium channel, voltage-gated (Cav)

Genes in model organisms
* Homo sapiens (human): CACNG3
* Mus musculus (house mouse): Cacng3
* Rattus norvegicus (rat): Cacng3
* Danio rerio (zebrafish): cacng3b, cacng3a

Cross-references
* GO: 0005245
* TC: 8.A.16.2.2

References
* Kato AS et al. TARPs differentially decorate AMPA receptors to specify neuropharmacology. Trends Neurosci 33:241-8 (2010) doi:10.1016/j.tins.2010.02.004
